1-(13Z,16Z-docosadienoyl)-2-(9Z,12Z,15Z-octadecatrienoyl)-sn-glycero-3-phosphocholine (cpd25219) in ModelSEED biochemistry

formula C48H86NO8P, charge 0, mass 835.0; SMILES CC/C=C\C/C=C\C/C=C\CCCCCCCC(=O)O[C@H](COC(=O)CCCCCCCCCCC/C=C\C/C=C\CCCCC)COP(=O)([O-])OCC[N+](C)(C)C; InChIKey MNLODOXUTCKZPS-KCLVDFFQSA-N

Synonyms: 1-22:2-2-18:3-phosphatidylcholine; 22:2-18:3-PC; phosphatidylcholine (1-22:2-2-18:3)

MetaCyc CPD-8382

Formed in:
- H2O [inside] + ATP [inside] + 1-(13Z,16Z-docosadienoyl)-2-(9Z,12Z,15Z-octadecatrienoyl)-sn-glycero-3-phosphocholine [inside] => ADP [inside] + Phosphate [inside] + H+ [inside] + 1-(13Z,16Z-docosadienoyl)-2-(9Z,12Z,15Z-octadecatrienoyl)-sn-glycero-3-phosphocholine [outside] (rxn18310, EC 3.6.3.1)